Candidate Homo sapiens genes, from OCR of the figure and alias matching: KLF4, GPX4, SLC7A11, CH25H, STAT6, NLRP3

Caption: The schematic illustration of the controversial roles of Kruppel-like transcription factor 4 (KLF4) in atherosclerosis. KLF4 has both beneficial and hazardous roles in atherosclerosis. Regarding beneficial effects, KLF4 restores autophagy to prevent vascular smooth muscle cell (VSMC) dysfunction, suppresses endothelial-to-mesenchymal transition (EndMT) via suppressing transforming growth factor (TGF-β) activity, suppresses proinflammatory cytokines to inhibit monocyte-EC adhesion, and attenuates ferroptosis by upregulating glutathione peroxidase 4 (GPX4) and solute carrier family 7 member 11 (SLC7A11), and represses NOD-like receptor protein 3 (NLRP3) inflammasome, thereby mitigating pyroptosis. Additionally, KLF4 promotes M1-to-M2 macrophage polarization via the cholesterol 25-hydroxylase (Ch25h)/liver X receptor (LXR) axis and peroxisome proliferator-activated receptor gamma (PPARγ)/signal transducer and activator of transcription 6 (STAT6) pathway. Regarding hazards, KLF4 induces a switch of VSMCs from a contractile to a mesenchymal-like phenotype and drives SMC differentiation into Lgals3+ cells, which contribute to plaque formation. In the diagram, red “+” symbols (promotion) and green “−“ symbols (inhibition) are used to indicate how KLF2 influences various biological processes involved in atherosclerosis
Paper: Decoding the Kruppel-like Transcription Factors in Atherosclerosis: Insight from Molecular and Translational Perspectives. Yiyang Cao, et al. Int J Mol Sci. 2025 Dec;26(23). PMC12692229, F3
Pathway figure: Schematic illustration of the controversial roles of Kruppel-like transcription factor 4 (KLF4) in atherosclerosis
